Pathway figure: GSK-3B Targets Cdc25A for Ubiquitin-Mediated Proteolysis and GSK-3B Inactivation Correlates with Cdc25A Overproduction in Human Cancers
Paper: GSK-3β Targets Cdc25A for Ubiquitin-Mediated Proteolysis and GSK-3β Inactivation Correlates with Cdc25A Overproduction in Human Cancers. Tiebang Kang, et al. Cancer Cell. ;13(1):36-47. PMC2276649, F8
Possible Homo sapiens genes, matched automatically to the figure's text: ATR, ATM, CDC25A, GSK3B

Caption: A proposed model to illustrate how the GSK-3β pathway coordinates with the Chk1 pathway to modulate Cdc25A levels during an unperturbed cell cycle, in response to DNA damage and in certain cancer cells.
